RHEA:32431: monocyclic monoterpene ketone monooxygenase

Enzyme classification: EC 1.14.13.105, monocyclic monoterpene ketone monooxygenase
Equation: (1R,4S)-menthone + NADPH + O2 + H(+) = (4R,7S)-7-isopropyl-4-methyloxepan-2-one + NADP(+) + H2O
Participants:
- (1R,4S)-menthone [(−)-menthone]: CHEBI:15410; formula C10H18O, charge 0; SMILES CC(C)[C@@H]1CC[C@@H](C)CC1=O
- NADPH [NADPH(4−)]: CHEBI:57783; formula C21H26N7O17P3, charge -4; SMILES NC(=O)C1=CN([C@@H]2O[C@H](COP(=O)([O-])OP(=O)([O-])OC[C@H]3O[C@@H](n4cnc5c(N)ncnc54)[C@H](OP(=O)([O-])[O-])[C@@H]3O)[C@@H](O)[C@H]2O)C=CC1
- O2 [dioxygen]: CHEBI:15379; formula O2, charge 0; SMILES O=O
- H(+) [hydron]: CHEBI:15378; formula H, charge 1; SMILES [H+]
- (4R,7S)-7-isopropyl-4-methyloxepan-2-one: CHEBI:50250; formula C10H18O2, charge 0; SMILES CC(C)[C@@H]1CC[C@@H](C)CC(=O)O1
- NADP(+) [NADP(3−)]: CHEBI:58349; formula C21H25N7O17P3, charge -3; SMILES NC(=O)c1ccc[n+]([C@@H]2O[C@H](COP(=O)([O-])OP(=O)([O-])OC[C@H]3O[C@@H](n4cnc5c(N)ncnc54)[C@H](OP(=O)([O-])[O-])[C@@H]3O)[C@@H](O)[C@H]2O)c1
- H2O [water]: CHEBI:15377; formula H2O, charge 0; SMILES O
Reaction SMILES (left to right): CC(C)[C@@H]1CC[C@@H](C)CC1=O.NC(=O)C1=CN([C@@H]2O[C@H](COP(=O)([O-])OP(=O)([O-])OC[C@H]3O[C@@H](N4C=NC5=C4N=CN=C5N)[C@H](OP(=O)([O-])[O-])[C@@H]3O)[C@@H](O)[C@H]2O)C=CC1.O=O.[H+]>>CC(C)[C@@H]1CC[C@@H](C)CC(=O)O1.NC(=O)C1=CC=C[N+]([C@@H]2O[C@H](COP(=O)([O-])OP(=O)([O-])OC[C@H]3O[C@@H](N4C=NC5=C4N=CN=C5N)[C@H](OP(=O)([O-])[O-])[C@@H]3O)[C@@H](O)[C@H]2O)=C1.[H]O[H]
Status: approved, chemically balanced.
Cross-references: MetaCyc RXN-9441; KEGG R08925
Specific form of: menthone + NADPH + O2 + H(+) = 7-isopropyl-4-methyloxepan-2-one + NADP(+) + H2O (RHEA:55016)

Enzymes curated in Swiss-Prot (1 proteins, 1 organisms):
- Rhodococcus erythropolis (Arthrobacter picolinophilus): Monocyclic monoterpene ketone monooxygenase (P82679; physiological direction left-to-right; experimental; PMID:10769172)

Literature: PMID:10832640, PMID:26771671, PMID:10769172, PMID:10224006
